EC 3.2.1.63: 1,2-alpha-L-fucosidase (BRENDA) (part 2 of 2)
Reaction: (Glcalpha(1-4))n + H2O = (Glcalpha(1-4))n-4 + (Glcalpha(1-4))4

Protein in Aspergillus niger: studied in [Bahl 1970]
Substrates and products in Aspergillus niger: 2-O-alpha-L-fucopyranosyl-D-galactose + H2O -> L-fucose + galactose [Bahl 1970]; alpha-Fuc-(1-2)-beta-Gal-(1-3)-beta-GlcNAc-(1-3)-beta-Gal-(1-4)-beta-Glc + H2O -> alpha-L-fucose + beta-Gal-(1-3)-beta-GlcNAc-(1-3)-beta-Gal-(1-4)-beta-Glc (i.e. lacto-N-fucopentaose I) [Bahl 1970]; methyl-2-alpha-L-fucopyranosyl-beta-D-galactoside + H2O -> L-fucose + methyl beta-D-galactoside [Bahl 1970]; highly specific for non-reducing terminal L-fucose residues linked to D-galactose residues by 1,2-alpha linkage [Bahl 1970]; mucin + H2O -> L-fucose + ? (porcine and canine, submaxillary) [Bahl 1970]; O-alpha-L-fucose-(1-2)-O-beta-D-galactose-(1-4)-D-glucose + H2O -> L-fucose + lactose (i.e. 2-O-alpha-L-fucosyllactose) [Bahl 1970]
KM in Aspergillus niger: 0.083 mM for methyl 2-O-alpha-L-fucopyranosyl-beta-D-galactoside [Bahl 1970]
Specific activity in Aspergillus niger: 6.7 µmol/min/mg [Bahl 1970]
Source tissue in Aspergillus niger: commercial preparation [Bahl 1970]
pH optimum in Aspergillus niger: 3.8 [Bahl 1970]
pH range in Aspergillus niger: 2.4-7.5 [Bahl 1970]
Temperature optimum in Aspergillus niger: 37 °C (assay at) [Bahl 1970]

Protein in Prunus dulcis: almond [Ogata-Arakawa 1977]
Substrates and products in Prunus dulcis: 2'-fucosyllactose + H2O -> fucose + lactose [Ogata-Arakawa 1977]; 2-fucosyllactitol + H2O -> fucose + lactitol [Ogata-Arakawa 1977]; 2-O-alpha-L-fucopyranosyl-D-galactose + H2O -> L-fucose + galactose [Ogata-Arakawa 1977]; highly specific for non-reducing terminal L-fucose residues linked to D-galactose residues by 1,2-alpha linkage [Ogata-Arakawa 1977]
Metals and ions in Prunus dulcis: CaCl2 (slight activation) [Ogata-Arakawa 1977]
Inhibitors (-) in Prunus dulcis: MgCl2 [Ogata-Arakawa 1977]; p-chloromercuriphenylsulfonate (1 mM, 12% inhibition) [Ogata-Arakawa 1977]
KM in Prunus dulcis: 0.675 mM for 2-fucosyllactitol [Ogata-Arakawa 1977]
Specific activity in Prunus dulcis: 0.00186 µmol/min/mg [Ogata-Arakawa 1977]
Source tissue in Prunus dulcis: emulsin [Ogata-Arakawa 1977]
pH optimum in Prunus dulcis: 5-6.5 [Ogata-Arakawa 1977]
Purification in Prunus dulcis: partial [Ogata-Arakawa 1977]

Protein in Streptosporangium roseum DSM 43021: Sros_4476 (D2B1P1) [Bishnoi 2018]
Substrates and products in Streptosporangium roseum DSM 43021: 2'-fucosyllactose + H2O -> L-fucose + lactose [Bishnoi 2018]; 4-methylumbelliferyl alpha-L-fucopyranoside + H2O -> 4-methylumbelliferone + L-fucopyranose [Bishnoi 2018]; alpha-D-Gal-(1->3)-[alpha-L-Fuc-(1->2)]-beta-D-Gal-(1->4)-D-GlcNAc + H2O -> L-fucose + ? (i.e. blood group antigen B-tetraose type 2, weak substrate) [Bishnoi 2018]; not active with biotin-PAA-alpha-D-galactose [Bishnoi 2018]; the alpha-L-fucosidase domain of the protein accepts both alpha1-2 and alpha1-4 linked fucosylated glycans as substrates and has high affinity for a Fuc-alpha-1,2-Gal motif [Bishnoi 2018]

Protein in Tannerella forsythia ATCC 43037: studied in [Megson 2015]
Substrates and products in Tannerella forsythia ATCC 43037: 2'-fucosyllactose + H2O -> L-fucose + lactose [Megson 2015]; 4-nitrophenyl alpha-L-fucopyranoside + H2O -> 4-nitrophenol + L-fucopyranose [Megson 2015]; alpha-L-Fuc-(1->6)-beta-D-GlcNAc + H2O -> ? (the enzyme also possesses alpha(1,6) specificity on small unbranched substrates) [Megson 2015]; bovine submaxillary mucin + H2O -> L-fucose + ? [Megson 2015]; the alpha(1,3) and alpha(1,4) linkages are not cleaved on 3-fucosyllactose and the Lewis A trisaccharide, respectively. The enzyme is also inactive on A antigen tetraose and alpha-L-Fuc-(1->4)-beta-D-Gal [Megson 2015]

Protein in Bifidobacterium bifidum VIII-210: strain: VIII-210 [Larson 1988]

Protein in Bifidobacterium longum subsp. infantis / Bifidobacterium longum subsp. infantis VIII-240: strain: VIII-240 [Larson 1988]

Protein in [Ruminococcus] gnavus: i.e. Ruminococcus AB strain VI-268, ATCC35913 [Larson 1988]

Protein in [Ruminococcus] torques: strains: VIII-239 and IX-70 [Larson 1988]

Protein in no activity in Bifidobacterium longum: studied in [Ashida 2009]

References:
[Bahl 1970] Bahl, O.P. Glycosidases of Aspergillus niger. II. Purification and general properties of 1,2-alpha-L-fucosidase (1970), J. Biol. Chem., 245, 299-304.
[Larson 1988] Larson, G.; Falk, P.; Hoskin, L.C. Degradation of human intestinal glycosphingolipids by extracellular glycosidases from mucin-degrading bacteria of the human fecal flora (1988), J. Biol. Chem., 263, 10790-10798.
[Ogata-Arakawa 1977] Ogata-Arakawa, M.; Muramatsu, T.; Kobata, A. alpha-L-Fucosidases from almond emulsin: characterization of the two enzymes with different specificities (1977), Arch. Biochem. Biophys., 181, 353-358.
[Ashida 2009] Ashida, H.; Miyake, A.; Kiyohara, M.; Wada, J.; Yoshida, E.; Kumagai, H.; Katayama, T.; Yamamoto, K. Two distinct alpha-L-fucosidases from Bifidobacterium bifidum are essential for the utilization of fucosylated milk oligosaccharides and glycoconjugates (2009), Glycobiology, 19, 1010-1017.
[Bishnoi 2018] Bishnoi, R.; Mahajan, S.; Ramya, T.N.C. An F-type lectin domain directs the activity of Streptosporangium roseum alpha-L-fucosidase (2018), Glycobiology, 28, 860-875 .
[Megson 2015] Megson, Z.A.; Koerdt, A.; Schuster, H.; Ludwig, R.; Janesch, B.; Frey, A.; Naylor, K.; Wilson, I.B.; Stafford, G.P.; Messner, P.; Schaeffer, C. Characterization of an alpha-L-fucosidase from the periodontal pathogen Tannerella forsythia (2015), Virulence, 6, 282-292 .